Epidermal Wound Healing in the Nematode Caenorhabditis elegans
Epidermal Wound Healing in the Nematode Caenorhabditis elegans. Andrew D. Chisholm. Adv Wound Care (New Rochelle). 2015 Apr 1;4(4):264-271. PMC4398003, F2

Signal transduction cascade inducing antimicrobial peptide expression after epidermal wounding, based on Engelmann and Pujol. For details, see section titled “.” Not shown are genes such as nipi-3 or hsp-3, which are preferentially involved in the response to fungal infection. Induction of caenacins, such as cnc-1 or cnc-5 after wounding is partly dependent on the PMK-1 pathway. The role of TGFβ signaling in wound responses is not yet known. SNF-12 and STA-2/STAT may act downstream of the p38 MAPK cascade; NIPI-4 acts downstream of GPA-12 but has not been further positioned in the pathway. MAPK, mitogen-activated protein kinase. To see this illustration in color, the reader is referred to the web version of this article at www.liebertpub.com/wound

Candidate Caenorhabditis elegans genes, from OCR of the figure and alias matching: rack-1, gpa-12, plc-3, tpa-1, pkc-3, tir-1, nsy-1, sek-1, pmk-3, snf-12, nipi-4, sta-2, cnc-5, cnc-1, nlp-29
